D-Galactosyl-1,3-beta-D-galactosyl-1,4-beta-D-glucosyl-R (cpd02902) in ModelSEED biochemistry

formula C18H31O16R, charge 0, mass 504.0; SMILES *O[C@@H]1O[C@H](CO)[C@@H](O[C@@H]2O[C@H](CO)[C@H](O)[C@H](O[C@@H]3O[C@H](CO)[C@H](O)[C@H](O)[C@H]3O)[C@H]2O)[C@H](O)[C@H]1O

Synonyms: D-Galactosyl-(1->3)-beta-D-galactosyl-(1->4)-beta-D-glucosyl-R; a beta-D-galactosyl-(1->3)-beta-D-galactosyl-(1->4)-beta-D-glucosaminyl derivative; beta-D-Gal-(1->3)-beta-D-Gal-(1->4)-beta-D-Glc-OR; beta-D-Galactosyl-(1->3)-beta-D-galactosyl-(1->4)-beta-D-glucosyl-R; beta-D-galactosyl-1,3-beta-D-galactosyl-1,4-beta-D-glucosyl-R

KEGG C04775; MetaCyc D-GALACTOSYL-13-BETA-D-GALACTOSYL-14-B; ChEBI 140302

Formed in:
- UDP-galactose + D-Galactosyl-1,4-beta-D-glucosyl-R <=> UDP + H+ + D-Galactosyl-1,3-beta-D-galactosyl-1,4-beta-D-glucosyl-R (rxn06690, EC 2.4.1.179)
- D-Galactosyl-1,4-beta-D-glucosyl-R + UDP-D-galactopyranose <=> UDP + H+ + D-Galactosyl-1,3-beta-D-galactosyl-1,4-beta-D-glucosyl-R (rxn42341, EC 2.4.1.179)